Possible Homo sapiens genes, matched automatically to the figure's text: JAK2, AKT1, MTOR, STAT3, TNF, BAX

Caption: The illustration of the JAK2/STAT3 and PI3K/AKT signaling pathways implicated in the protective effect of SM on kidneys injured by DN. SM stimulated the JAK2/STAT3 pathway, subsequently stimulating the PI3K/AKT/mTOR signaling cascade, which resulted in elevated Bcl-2 levels and reduced Bax, IL-6, TNF-α, and cleaved caspase-3, so inhibiting apoptosis and inflammation
Paper: Integrated UPLC-ESI-MS/MS, network pharmacology, and transcriptomics to reveal the material basis and mechanism of Schisandra chinensis Fruit Mixture against diabetic nephropathy. Yuan-Yuan Deng, et al. Front Immunol. 2024;15(NA). PMC11879837, F10
Pathway figure: Illustration of the JAK2/STAT3 and PI3K/AKT signaling pathways implicated in the protective effect of SM on kidneys injured by DN
